Heme O biosynthesis in Saccharolobus islandicus (strain Y.N.15.51 / Yellowstone #2) (Sulfolobus islandicus)

Class: Porphyrin-containing compound metabolism

Sub-pathway: heme O from protoheme
Step 1 of 1: Protoheme IX farnesyltransferase, gene ctaB (YN1551_1352), UniProt C3NH36, EC 2.5.1.141
  heme b + (2E,6E)-farnesyl diphosphate + H2O = Fe(II)-heme o + diphosphate [RHEA:28070]
  Location: Cell membrane; Multi-pass membrane protein
  Evidence for the pathway: by sequence model
